Pathway figure: Mechanism whereby Quercetin mitigates intestinal barrier injury caused by HIV-1 gp120
Paper: Quercetin ameliorates HIV-1 gp120 protein-induced intestinal barrier dysfunction by inhibiting the activation of the ERK1/2 signaling pathway in a Caco-2 cell model. Lijiao Zhu, et al. AIDS Res Ther. 2026;23(NA). PMC12973932, F5
Possible Homo sapiens genes, matched automatically to the figure's text: ITIH4, DUSP5, DUSP1, DUSP2, DUSP3, DUSP4, DUSP6, DUSP8, MAPK1, MAPK3, MYLK, MYLK2, MYLK3, MLC1

Caption: Mechanism whereby Quercetin mitigates intestinal barrier injury caused by HIV-1 gp120. Quercetin inhibits the ERK1/2 signaling pathway by reversing the HIV-1 gp120–induced suppression of DUSP4, DUSP5, and DUSP8, thereby reducing downstream MLCK expression and decreasing MLC phosphorylation. This, in turn, enhances the integrity of the Caco-2 cell monolayer and improves TJ structure, ultimately mitigating gp120-induced intestinal barrier damage
